MNXR206918: reaction in the MetaNetX namespace

Reaction: Sm (D18:1/22:0), Sphingomyelin (MNXM1560757) [side 1] = Sm (D18:1/22:0), Sphingomyelin (MNXM1560757) [side 2]
Mass and charge balanced. Transport between compartments.
Compounds:
- Sm (D18:1/22:0), Sphingomyelin (MNXM1560757; vmhM:sphmyln18122_hs), C45H92N2O6P, charge 1, SMILES CCCCCCCCCCCCCC=CC(O)C(COP(=O)(O)OCC[N+](C)(C)C)N=C(O)CCCCCCCCCCCCCCCCCCCCC

The same reaction in each source database:
- VMH SPHMYLN18122_hs_SECt: Sm (D18:1/22:0), Sphingomyelin [cytosol] => Sm (D18:1/22:0), Sphingomyelin [extracellular]
- VMH SPHMYLN18122_hs_t1: Sm (D18:1/22:0), Sphingomyelin [extracellular] => Sm (D18:1/22:0), Sphingomyelin [cytosol]
